The pikromycin (Pik) biosynthetic pathway
Identification of a thioesterase bottleneck in the pikromycin pathway through full-module processing of unnatural pentaketides. Douglas A. Hansen, et al. J Am Chem Soc. ;139(38):13450-13455. PMC5617803, Figure 1

The pikromycin (Pik) biosynthetic pathway. The macrolactones 10-dml (1) and narbonolide (2) generated by the Pik PKS undergo further tailoring to the macrolides methymycin (3) and pikromycin (4), respectively. KSQ, KS-like domain; KR*, inactive KR.

Text mining of the figure suggests these Homo sapiens genes: CP, ACY1, DES
